Organism: Homo sapiens

Receptors in cell-cell communication lists:
GRIN1 (Glutamate receptor ionotropic, NMDA 1): listed by MEBOCOST, MetaLinksDB; metabolite receptor; metabolite activation; score 919
GRIN2A (Glutamate receptor ionotropic, NMDA 2A): listed by MEBOCOST, MetaLinksDB; metabolite receptor; metabolite activation; score 915
GRIN2B (Glutamate receptor ionotropic, NMDA 2B): listed by MEBOCOST, MetaLinksDB; metabolite receptor; metabolite activation
GRIN2C (Glutamate receptor ionotropic, NMDA 2C): listed by MEBOCOST, MetaLinksDB; metabolite receptor; metabolite activation; score 936
GRIN2D (Glutamate receptor ionotropic, NMDA 2D): listed by MEBOCOST, MetaLinksDB; metabolite receptor; metabolite activation; score 957
GRIA1 (Glutamate receptor 1): listed by MetaLinksDB; metabolite activation; score 941
GRIA2 (Glutamate receptor 2): listed by MetaLinksDB; metabolite activation; score 963
GRIA4 (Glutamate receptor 4): listed by MetaLinksDB; metabolite activation; score 948
GRID1 (Glutamate receptor ionotropic, delta-1): listed by MetaLinksDB; metabolite activation; score 800
GRID2 (Glutamate receptor ionotropic, delta-2): listed by MetaLinksDB; metabolite activation; score 800
GRIK1 (Glutamate receptor ionotropic, kainate 1): listed by MetaLinksDB; metabolite activation; score 908
GRIK2 (Glutamate receptor ionotropic, kainate 2): listed by MetaLinksDB; metabolite activation; score 914
GRIK3 (Glutamate receptor ionotropic, kainate 3): listed by MetaLinksDB; metabolite activation; score 908
GRIK4 (Glutamate receptor ionotropic, kainate 4): listed by MetaLinksDB; metabolite activation; score 800
GRIK5 (Glutamate receptor ionotropic, kainate 5): listed by MetaLinksDB; metabolite activation; score 800
GRIN3A (Glutamate receptor ionotropic, NMDA 3A): listed by MetaLinksDB; metabolite activation; score 899
GRIN3B (Glutamate receptor ionotropic, NMDA 3B): listed by MetaLinksDB; metabolite activation; score 899
GRM1 (Metabotropic glutamate receptor 1): listed by MetaLinksDB; metabolite activation; score 800
GRM2 (Metabotropic glutamate receptor 2): listed by MetaLinksDB; metabolite activation; score 800
GRM3 (Metabotropic glutamate receptor 3): listed by MetaLinksDB; metabolite activation; score 800
GRM5 (Metabotropic glutamate receptor 5): listed by MetaLinksDB; metabolite activation; score 800
GRM6 (Metabotropic glutamate receptor 6): listed by MetaLinksDB; metabolite activation; score 818
GRM7 (Metabotropic glutamate receptor 7): listed by MetaLinksDB; metabolite activation; score 800
GRM8 (Metabotropic glutamate receptor 8): listed by MetaLinksDB; metabolite activation; score 800
SLC1A2 (Excitatory amino acid transporter 2): listed by MEBOCOST; metabolite transporter; PMID 31269432

Ligand: L-Aspartic acid